Possible Homo sapiens genes, matched automatically to the figure's text: EGF, WDR62, KIF1A

Caption: The JNK pathway during homeostasis of the Drosophila gut. Damage or bacterial infection in the Drosophila midgut causes JNK activation in enterocytes (ECs). JNK induces expression of Ets21c, which then induces the secretion of inflammatory cues and mitogens such as IL-6 and EGFs. In cases of severe or chronic damage, JNK/Ets21c activity also induces apoptosis of the EC. Enteroblasts (EBs) activate JNK upon stress. This leads to the production of Hh, which acts in an autocrine manner to induce IL-6 production in EBs. In intestinal stem cells (ISCs), IL-6 and EGFs are received and integrated by the JAK/STAT and Ras/ERK pathways, respectively, to induce stem cell proliferation. Autonomous JNK pathway activation in ISCs upregulates its effectors Ets21c and Sox21a, which promote proliferation. In addition, JNK signaling induces symmetric divisions in ISCs by reorientating the mitotic spindle through its effector Wdr62 and by transcriptionally inhibiting Kif1a.
Paper: The Emerging Roles of JNK Signaling in Drosophila Stem Cell Homeostasis. Salvador C. Herrera, et al. Int J Mol Sci. 2021 Jun;22(11):5519. PMC8197226, F3
Pathway figure: Emerging Roles of JNK Signaling in Drosophila Stem Cell Homeostasis
